Candidate Homo sapiens genes, from OCR of the figure and alias matching: TIGIT, CTNNB1, AHR, MIR21

Caption: Summary of five hypothetical pathways of Fusobacterium nucleatum (Fn) in promoting colorectal carcinogenesis: (i) FadA in Fn promotes chronic Fn infection of colon mucosa that triggers reactive oxygen species (ROS) and proinflammtory mediators; (ii) Fad2 activates β- catenin signaling that, through the Wnt signaling pathway, results in increased miRNA and NF-κB, and ultimately increases tumor proliferation; (iii) Fap2 interacts with TIGIT on natural killer (NK) and T cells to suppress immune response and promote tumor growth; (iv) Fn through Fap2 may recruit tumor-infiltrating myeloid cells; (v) Fn in conjunction with other microbiota may affect the production of Aryl hydrocarbon receptor (AhR) ligands. AhR mediates the transcription of cytokines that regulate immune response and immune-response inhibition promotes tumor growth.
Paper: Gut Microbiota, Fusobacteria, and Colorectal Cancer. Dervla Kelly, et al. Diseases. 2018 Dec;6(4):109. PMC6313651, F1
Pathway figure: Gut Microbiota, Fusobacteria, and Colorectal Cancer.
